MIBiG BGC0000027: ankaflavin, monascin, rubropunctatine, monascorubrin

Organism: Monascus pilosus (NCBI taxon 89488)
Biosynthetic class: PKS, Iterative type I
Locus: KC148521.1
Annotation: completeness complete, quality questionable.

Compounds
ankaflavin: C23H30O5, 386.2093 Da; SMILES CCCCCCCC(=O)C1C2CC3=C(COC(\C=C\C)=C3)C(=O)C2(C)OC1=O; bioactivity: Cytotoxicity; structure evidence: Other (Cell viability assay (MTT)) [doi:10.1021/jf048310e]; database ids npatlas:NPA05638, pubchem:15294091, npatlas:NPA005638
monascin: C21H26O5, 358.1780 Da; SMILES [H]\C(C)=C(\[H])C1=CC2=C(CO1)C(=O)[C@]1(C)OC(=O)[C@H](C(=O)CCCCC)[C@@]1([H])C2; bioactivity: Antibiotic (antibacterial), Immunomodulatory; structure evidence: Other (T-cell proliferation assay using Concanavalin A-stimulated mouse splenocytes) [doi:10.1080/026520399284280]; database ids npatlas:NPA09686, pubchem:12118082, npatlas:NPA009686
rubropunctatine: C21H22O5, 354.1467 Da; SMILES CCCCCC(=O)C1=C2C=C3C=C(OC=C3C(=O)[C@]2(C)OC1=O)\C=C\C; bioactivity: Cytotoxicity; structure evidence: Other (Antiproliferative assay) [doi:10.1021/acs.jnatprod.4c01008]; database ids npatlas:NPA017529
monascorubrin: C23H26O5, 382.1780 Da; SMILES CCCCCCCC(=O)C1=C2C=C3C=C(OC=C3C(=O)[C@]2(C)OC1=O)\C=C\C; bioactivity: Cytotoxicity; structure evidence: Other (Antiproliferative assay) [doi:10.1021/acs.jnatprod.4c01008]; database ids pubchem:12118084, npatlas:NPA02306, npatlas:NPA002306

Genes, in cluster order
2360 (AGN71602.1; 166 aa, + strand): d-tyrosyl-tRNA(Tyr) deacylase
2361 (AGN71603.1; 302 aa, + strand): peptidyl-prolyl cis-trans isomerase
2362MpPKS5 (AGN71604.1; 2689 aa, - strand): conidial yellow pigment biosynthesis polyketide synthase. predicted role: biosynthetic; domain order SAT - PKS_KS(Iterative-KS) - PKS_AT - PP-binding - PP-binding - cMT - TD
2363R1 (AGN71605.1; 512 aa, + strand): putative citrinin biosynthesis transcriptional activator CtnR
mppA (2364A, AGN71606.1; 303 aa, - strand): ketoreductase. predicted role: biosynthetic, additional; domain order PKS_KR
mppB (2365B, AGN71607.1; 455 aa, + strand): acyltransferase. predicted role: biosynthetic, additional; domains Transferase
mppC (2366C, AGN71608.1; 342 aa, - strand): dehydrogenase. predicted role: biosynthetic, additional
2367B (AGN71609.1; 746 aa, + strand): amino oxidase/esterase
2368E (AGN71610.1; 369 aa, - strand): putative quinone-oxidoreductase-like protein. predicted role: biosynthetic, additional; domain order PKS_ER
2369 (AGN71611.1; 304 aa, + strand): hypothetical protein
2370R2 (AGN71612.1; 460 aa, + strand): putative transcriptional regulatory protein
2371MpFasA2 (AGN71613.1; 1845 aa, - strand): fatty acid synthase alpha subunit. predicted role: biosynthetic, additional; domain order PKS_KS(Iterative-KS) - ACPS
2372MpFasB2 (AGN71614.1; 2014 aa, + strand): fatty acid synthase beta subunit. predicted role: biosynthetic, additional; domain order SAT - PKS_AT
2373 (AGN71615.1; 70 aa, - strand): hypothetical protein
2374 (AGN71616.1; 212 aa, - strand): gTP-binding protein rhoA
2375 (AGN71617.1; 343 aa, + strand): hypothetical protein
2376 (AGN71618.1; 336 aa, + strand): myrosinase-binding protein-like protein
2377 (AGN71619.1; 405 aa, + strand): solute carrier family 40 member 1
2378 (AGN71620.1; 63 aa, - strand): hypothetical protein
2379 (AGN71621.1; 408 aa, - strand): hypothetical protein
mpp7 (2380, AGN71622.1; 454 aa, - strand): dehydratase
mppF (2381F, AGN71623.1; 436 aa, - strand): hydroxylase. predicted role: other
2382 (AGN71624.1; 459 aa, - strand): hypothetical protein
2383 (AGN71625.1; 469 aa, - strand): putative HC-toxin efflux carrier TOXA. predicted role: transport

References: PMID 23504076, doi:10.1021/jf048310e, doi:10.1080/026520399284280, doi:10.1021/jf040199p, doi:10.1021/acs.jnatprod.4c01008